Sharpin (SHANK-associated RH domain interacting protein)
Mus musculus, PhosphoSitePlus regulatory sites

Protein type: Apoptosis
UniProt: Q91WA6

Modified sites with a known effect (4):
- K42 ubiquitylation: DAEAQPRkLQLIADP | domain Sharpin_PH | process: signaling pathway regulation | note: regulation of TCR signaling-maintenance of immuno; ogical signaling K63-linked polyubiquitination | PMID 26829767
- K168 ubiquitylation: PQSSGNFkKEELATR | process: signaling pathway regulation | note: regulation of TCR signaling-maintenance of immuno; ogical signaling K63-linked polyubiquitination | PMID 26829767
- K169 ubiquitylation: QSSGNFKkEELATRL | process: signaling pathway regulation | note: regulation of TCR signaling-maintenance of immuno; ogical signaling K63-linked polyubiquitination | PMID 26829767
- K312 ubiquitylation: GQSLQNSkMDRKLGL | function: molecular association, regulation | process: signaling pathway regulation | protein binding: ZAP70 (induced) | note: regulation of TCR signaling-maintenance of immuno; ogical signaling K63-linked polyubiquitination | PMID 26829767
